Pathway figure: Compensatory increase in glucose utilization in astrocytes during sensory stimulation with blockade of glycogen phosphorylase
Paper: A glycogen phosphorylase inhibitor selectively enhances local rates of glucose utilization in brain during sensory stimulation of conscious rats: implications for glycogen turnover. Gerald A. Dienel, et al. J Neurochem. ;102(2):466. PMC2822402, F2

Caption: Compensatory increase in glucose utilization in astrocytes during sensory stimulation with blockade of glycogen phosphorylase. Schematic diagram of glucose metabolic pathways illustrating the three major pathways for utilization of glucose-6-phosphate (glc-6-P) in astrocytes: the glycolytic pathway to form pyruvate, the pentose phosphate shunt pathway to generate NADPH and pentose phosphates (most of which re-enter the glycolytic pathway after transformation by the transketolase/transaldolase reactions) and the glycogen pathway (for more details, see ). Note that glc-6-P feedback inhibits hexokinase (negative sign) and activates the glycogen synthesis pathway (plus sign). Inhibition of glycogen phosphorylase with CP-316,819 during brain activation renders blood glucose the sole source for glc-6-P via the hexokinase reaction, which is specifically measured with the [14C]deoxyglucose (DG) method (see text). CP-316,819-induced compensatory changes in utilization of blood-borne glucose (hatched symbols) at the hexokinase step are quantified by means of changes in the rate of [14C]DG phosphorylation, from which rates of glucose utilization are calculated.
